MNXR130455: unspecific monooxygenase

Reaction: Hydroxyesfenvalerate (MNXM167954) + NADP(+) (MNXM5) + H2O (WATER) = esfenvalerate (MNXM52579) + O2 (MNXM735438) + NADPH (MNXM738702)
Not balanced or not checked.
EC numbers: 1.14.14.1 (unspecific monooxygenase)

The same reaction in each source database:
- SABIO-RK 11375: H+ + NADPH + O2 + Esfenvalerate = H2O + NADP+ + Hydroxyesfenvalerate
